Pathway: D-alanine degradation
Organism: Phenylobacterium zucineum (strain HLK1)

Class: Amino-acid degradation

Sub-pathway: NH(3) and pyruvate from D-alanine
Step 1 of 1: D-amino acid dehydrogenase, gene dadA (PHZ_c0060), UniProt B4RBL4, EC 1.4.99.-
  a D-alpha-amino acid + A + H2O = a 2-oxocarboxylate + AH2 + NH4(+) [RHEA:18125]
  Cofactors: FAD
  Function: Oxidative deamination of D-amino acids.
